Possible Homo sapiens genes, matched automatically to the figure's text: MAPK14, IL6, MAPK3, IL18, IL10, TNF, TJP1, MAPK1, C6, MAPK8, CLDN1

Caption: Butyrolactone-I alleviates inflammatory responses in LPS-stimulated IPEC-J2 and DSS-induced murine colitis by TLR4/NF-κB and MAPK signal pathway.
Paper: Coral-Derived Endophytic Fungal Product, Butyrolactone-I, Alleviates Lps Induced Intestinal Epithelial Cell Inflammatory Response Through TLR4/NF-κB and MAPK Signaling Pathways: An in vitro and in vivo Studies. Shengwei Chen, et al. Front Nutr. 2021;8:748118. PMC8517189, F12
Pathway figure: Coral-Derived Endophytic Fungal Product, Butyrolactone-I, Alleviates Lps Induced Intestinal Epithelial Cell Inflammatory Response Through TLR4/NFKB and MAPK Signaling Pathways: An in vitro and in vivo Studies
